resveratrol
Type: natural product

Targets:
- COX-2 [PTGS2] (inhibitor, inhibition; pIC50 6.1; human; PMID 20527891)
- TAS2R14 [TAS2R14] (agonist; pEC50 4.5; human; PMID 24117141)
- Peroxisome proliferator-activated receptor-γ [PPARG] (antagonist; pKd 5.8; human; PMID 24796862)